Organism: Mus musculus
Source: PhosphoSitePlus regulatory sites

Modified sites with a known effect (8):
- S696 phosphorylation: EKNYPLPsPAATEGG | function: molecular association, regulation | process: signaling pathway regulation | protein binding: PRAS40 (induced); p70S6K (induced) | note: mechanical stress-induced mTOR signaling | PMID 24239769
- T706 phosphorylation: ATEGGSLtPVRDSPC | function: molecular association, regulation | process: signaling pathway regulation | protein binding: PRAS40 (induced); p70S6K (induced) | note: mechanical stress-induced mTOR signaling | PMID 24239769
- S722 phosphorylation: PRLRSVSsYGNIRAV | function: phosphorylation | process: transcription, altered; signaling pathway regulation; translation, inhibited | note: inhibits S6 and ULK1 phosphorylation through inhibiting mTORC1 signaling | PMID 32912901
- S792 phosphorylation: DKMRRVSsYSALNSL | function: molecular association, regulation; phosphorylation | process: cell cycle regulation; transcription, altered; signaling pathway regulation; translation, inhibited | protein binding: 14-3-3 zeta (induced); 14-3-3 gamma (induced) | note: inhibits mTORC1 signaling; inhibits S6 and ULK1 phosphorylation through inhibiting mTORC1 signaling | PMID 18439900; 26357899; 32912901
- K840 acetylation: VLNSIAYkATVNARP | function: phosphorylation | process: transcription, altered; signaling pathway regulation | note: induces S792 phosphorylation; inhibits mTORC1 signaling | PMID 26357899
- S863 phosphorylation: LTQSAPAsPTNKGMH | function: molecular association, regulation | process: signaling pathway regulation | protein binding: PRAS40 (induced); p70S6K (induced) | note: mechanical stress-induced mTOR signaling | PMID 24239769
- S877 phosphorylation: HMHQVGGsPPASSTS | function: enzymatic activity, inhibited | note: suppresses mTORC1 activity | PMID 31530866
- S1189 phosphorylation: VAGLGDGsIRVYDRR | domain WD40 | function: protein degradation; molecular association, regulation; ubiquitination | process: cell growth, inhibited; signaling pathway regulation | protein binding: USP9X (disrupted) | note: inhibits mTORC1 pathway | PMID 37395713

Protein: Rptor (regulatory associated protein of MTOR, complex 1)
Protein type: Adaptor/scaffold
UniProt: Q8K4Q0
